2-methoxyidazoxan
Rattus norvegicus, Comparative Toxicogenomics Database, MeSH C058525

Interactions in context:
- 2-methoxyidazoxan inhibits the reaction [Epinephrine results in increased expression of CCND1 protein] (PMID 17680988)

Effects on cell and tissue processes:
- 2-methoxyidazoxan inhibits the reaction [Epinephrine results in increased positive regulation of CREB transcription factor activity], in PC12 Cells (PMID 17680988)
